MNXR191758: reaction in the MetaNetX namespace

Reaction: a mycofactocinol (MNXM1134531) + (R)-carvone (MNXM1370994) = a mycofactocinone (MNXM1134532) + (1S,5R)-carveol (MNXM1371224)
Not balanced or not checked.
Compounds:
- a mycofactocinol (MNXM1134531; metacycM:Mycofactocinols), C19H26NO8*, charge 0, SMILES [*]O[C@H]1[C@H](O)[C@@H](O)[C@H](OC2=CC=C(CC3NC(O)=C(O)C3(C)C)C=C2)O[C@@H]1CO
- (R)-carvone (MNXM1370994; chebi:15400), C10H14O, charge 0, SMILES C=C(C)[C@@H]1CC=C(C)C(=O)C1
- a mycofactocinone (MNXM1134532; metacycM:Mycofactocinones), C19H24NO8*, charge 0, SMILES [*]O[C@H]1[C@H](O)[C@@H](O)[C@H](OC2=CC=C(CC3NC(=O)C(=O)C3(C)C)C=C2)O[C@@H]1CO
- (1S,5R)-carveol (MNXM1371224; chebi:15389), C10H16O, charge 0, SMILES C=C(C)[C@@H]1CC=C(C)[C@@H](O)C1
EC numbers: 1.1.98

The same reaction in each source database:
- MetaCyc RXN-9400: (-)-trans-carveol + a mycofactocinone => (-)-carvone + a mycofactocinol
